Reaction: 10 GDP (MNXM1103285) + (alpha-D-mannosyl)3-beta-D-mannosyl-diacetylchitodiphosphodolichol, human liver homolog (MNXM147646) = 10 GDP-alpha-D-mannose (MNXM1104188) + (alpha-D-mannosyl)2-beta-D-mannosyl-diacetylchitobiosyldiphosphodolichol, human liver homolog (MNXM147645)
Not balanced or not checked.
Compounds:
- GDP (MNXM1103285; chebi:58189), C10H12N5O11P2, charge -3, SMILES NC1=NC2=C(N=CN2[C@@H]2O[C@H](COP(=O)([O-])OP(=O)([O-])[O-])[C@@H](O)[C@H]2O)C(=O)N1
- (alpha-D-mannosyl)3-beta-D-mannosyl-diacetylchitodiphosphodolichol, human liver homolog (MNXM147646; biggM:m3mpdol__L)
- GDP-alpha-D-mannose (MNXM1104188; chebi:57527), C16H23N5O16P2, charge -2, SMILES NC1=NC2=C(N=CN2[C@@H]2O[C@H](COP(=O)([O-])OP(=O)([O-])O[C@H]3O[C@H](CO)[C@@H](O)[C@H](O)[C@@H]3O)[C@@H](O)[C@H]2O)C(=O)N1
- (alpha-D-mannosyl)2-beta-D-mannosyl-diacetylchitobiosyldiphosphodolichol, human liver homolog (MNXM147645; biggM:m2mpdol__L)

The same reaction in each source database:
- BiGG: GDP C10H12N5O11P2 + H+ + 0.1 (alpha-D-mannosyl)3-beta-D-mannosyl-diacetylchitodiphosphodolichol, human liver homolog = GDP-D-mannose + 0.1 (alpha-D-mannosyl)2-beta-D-mannosyl-diacetylchitobiosyldiphosphodolichol, human liver homolog

Names: Glycolipid 1,2-alpha-D-mannosyltransferase (liver)

Source identifiers: BiGG G12MT1_L
MetaNetX MNXR143111
